Organisms with evidence: Sulfurisphaera tokodaii str. 7, Methanothermobacter thermautotrophicus str. Delta H, Thermotoga maritima, Trichomonas vaginalis, Clostridium acetobutylicum, Hydrogenobacter thermophilus, Pyrococcus furiosus, Methanococcus maripaludis, Chlamydomonas reinhardtii, Fructilactobacillus sanfranciscensis, Escherichia coli str. K-12 substr. MG1655, Mycoplasmoides pneumoniae M129, Paracoccus denitrificans, Roseovarius nubinhibens ISM, Salmonella enterica subsp. enterica serovar Typhimurium str. LT2, Clostridium kluyveri, Methanosarcina thermophila, Acetoanaerobium sticklandii, Clostridium acetobutylicum ATCC 824
Source: MetaCyc
The source copy stores no step order; order and directions below are inferred from shared metabolites.

Reaction steps:
1. pyruvate + coenzyme A + 2 oxidized ferredoxin [iron-sulfur] cluster <=> acetyl-CoA + CO2 + 2 reduced ferredoxin [iron-sulfur] cluster + H+ (EC 1.2.7.1)
   enzyme: pyruvate:ferredoxin oxidoreductase [Sulfolobus tokodaii], encoded by ST2300 (P72578); cofactors: a [4Fe-4S] iron-sulfur cluster, thiamine diphosphate, Mg2+
   enzyme: pyruvate synthase [Methanothermobacter thermautotrophicus], encoded by porA (MTH_1739) + porB (MTH_1738) + porC (MTH_1740) + porD (MTH_1740.1); cofactors: a [4Fe-4S] iron-sulfur cluster
   enzyme: pyruvate:ferredoxin oxidoreductase, gene not recorded; cofactors: thiamine diphosphate
   enzyme: pyruvate synthase, gene not recorded
   enzyme: pyruvate:ferredoxin oxidoreductase, gene not recorded (protein α subunit + β subunit); cofactors: a [4Fe-4S] iron-sulfur cluster, thiamine diphosphate; inhibited by coenzyme A (competitive)
   enzyme: pyruvate-ferredoxin oxidoreductase, gene not recorded
   enzyme: pyruvate:ferredoxin oxidoreductase [Thermotoga maritima], encoded by porA (TM_0017) + porB (TM_0018) + porC (TM_0015) + porD (TM_0016); cofactors: a [2Fe-2S] iron-sulfur cluster, a [4Fe-4S] iron-sulfur cluster, thiamine diphosphate; inhibited by nitrite
   enzyme: pyruvate:ferredoxin oxidoreductase [Trichomonas vaginalis], encoded by pfoA (Q27088); cofactors: a [4Fe-4S] iron-sulfur cluster, thiamine diphosphate; inhibited by acetyl-CoA (competitive)
   enzyme: pyruvate synthase [Clostridium acetobutylicum], encoded by pfoA (Q97GY6); cofactors: thiamine diphosphate; inhibited by coenzyme A
   enzyme: pyruvate-ferredoxin oxidoreductase, gene not recorded (protein pyruvate-ferredoxin oxidoreductase subunit); cofactors: thiamine, an iron-sulfur cluster
   enzyme: pyruvate:ferredoxin oxidoreductase [Hydrogenobacter thermophilus], encoded by porA (Q9LBF9) + porB (Q9LBF8) + porG (Q9LBF7) + porD (Q9LBG0)
   enzyme: pyruvate ferredoxin oxidoreductase, gene not recorded (protein pyruvate ferredoxin oxidoreductase α subunit + pyruvate ferredoxin oxidoreductase β subunit + pyruvate ferredoxin oxidoreductase δ subunit + pyruvate ferredoxin oxidoreductase γ subunit)
   enzyme: pyruvate:ferredoxin oxidoreductase, gene not recorded
   enzyme: pyruvate synthase [Pyrococcus furiosus], encoded by porG, porD, porB, porA
   enzyme: pyruvate synthase [Hydrogenobacter thermophilus], encoded by porE
   enzyme: pyruvate synthase [Methanococcus maripaludis], encoded by porD, porC, porB, porA
   enzyme: pyruvate synthase [Chlamydomonas reinhardtii], encoded by PFR1
2. phosphate + acetyl-CoA <=> acetyl phosphate + coenzyme A (EC 2.3.1.8)
   enzyme: phosphotransacetylase [Lactobacillus sanfranciscensis], encoded by pta (Q9F1X6)
   enzyme: phosphotransacetylase [Clostridium acetobutylicum], encoded by pta (CA_C1742); activated by K+, ammonium; inhibited by Na+
   enzyme: phosphate acetyltransferase [Escherichia coli], encoded by pta (b2297); activated by phosphoenolpyruvate, pyruvate; inhibited by NADH (noncompetitive), pyruvate, NADPH (noncompetitive), phosphoenolpyruvate, ATP (noncompetitive), ADP (noncompetitive); located in cytosol
   enzyme: phosphotransacetylase, gene not recorded; cofactors: K+; inhibited by phosphate, Na+, sulfate, arsenate
   enzyme: phosphate acetyltransferase [Mycoplasma pneumoniae], encoded by pta (MPN_428); located in cytosol
   enzyme: phosphotransacetylase, gene not recorded
   enzyme: phosphate acetyltransferase [Paracoccus denitrificans], encoded by pta (P39197)
   enzyme: phosphate acetyltransferase, gene not recorded
   enzyme: phosphate acetyltransferase [Roseovarius nubinhibens], encoded by pta (A3SR26)
   enzyme: phosphate acetyltransferase [Escherichia coli], encoded by eutD (b2458); activated by pyruvate; located in cytosol
   enzyme: phosphate acetyltransferase [Chlamydomonas reinhardtii], encoded by PAT2 (A8IZZ9); located in chloroplast
   enzyme: phosphate acetyltransferase [Thermotoga maritima], encoded by pta (TM_1130); activated by Mg2+, ammonium chloride; inhibited by ammonium sulfate; located in cytosol
   enzyme: phosphate acetyltransferase [Salmonella enterica], encoded by pduL (STM2047)
   enzyme: phosphate acetyltransferase [Clostridium kluyveri], encoded by pta (A5N801)
   enzyme: phosphate acetyltransferase [Methanosarcina thermophila], encoded by pta; located in plasma membrane
3. ADP + acetyl phosphate <=> ATP + acetate (EC 2.7.2.15, 2.7.2.1)
   enzyme: acetate kinase [Salmonella enterica], encoded by eutP (STM2469), eutQ (STM2468)
   enzyme: acetate kinase, gene not recorded
   enzyme: acetate kinase [[Clostridium] sticklandii], encoded by ackA (E3PRH0)
   enzyme: acetate kinase [Escherichia coli], encoded by purT (b1849); located in cytosol
   enzyme: acetate kinase [Thermotoga maritima], encoded by ackA (TM_0274); cofactors: Mn2+; located in cytosol
   enzyme: acetate kinase [Clostridium acetobutylicum], encoded by ackA (CA_C1743); cofactors: Mn2+; inhibited by p-hydroxymercuribenzoate, Hg2+
   enzyme: acetate kinase, gene not recorded (protein Ack); cofactors: Mg2+; inhibited by phenylglyoxal, diethylpyrocarbonate
   enzyme: acetate kinase, gene not recorded; activated by Mg2+ (allosteric)
   enzyme: acetate kinase [Escherichia coli], encoded by ackA (b2296); cofactors: Mg2+; inhibited by p-chloromercuribenzoate; located in cytosol
   enzyme: acetate kinase [Chlamydomonas reinhardtii], encoded by ACK1 (A8J000); located in chloroplast
   enzyme: acetate kinase [Clostridium kluyveri], encoded by ackA (CKL_1391)
   enzyme: acetate kinase [Mycoplasma pneumoniae], encoded by ackA (MPN_533); located in cytosol
   enzyme: acetate kinase [Methanosarcina thermophila], encoded by ack

Genes (19): ST2300, porA, porB, porC, porD, pfoA, porG, porE, PFR1, pta, eutD, PAT2, pduL, eutP, ackA, purT, ACK1, eutQ, ack

Pathway name: pyruvate fermentation to acetate I

Identifier: P142-PWY
Synonyms: acetate fermentation; pyruvic acid fermentation to acetic acid I
Pathway class: Pyruvate Fermentation to Acetate
Part of: pyruvate fermentation to acetate and lactate II
Sub-pathways: acetate and ATP formation from acetyl-CoA I
Expected taxonomic range: Bacteria
